Myostatin regulates phosphorylation of key enzymes in glycogen metabolism and glycolysis pathway
Parallel comparative proteomics and phosphoproteomics reveal that cattle myostatin regulates phosphorylation of key enzymes in glycogen metabolism and glycolysis pathway. Shuping Yang, et al. Oncotarget. 2018 Feb 16;9(13):11352-11370. PMC5834288, F5

(A) “→” The activation of the process, “ -| ” the inhibition of the process, “– –” the presence of intermediate steps either unknown or omitted. The DEPs were marked in red font, DEPPs were marked in purple font, and the shared proteins were labeled with a light yellow box. Glycogenolysis was highlighted by an orange background, and glycolysis was highlighted with a blue background. (B) Seventeen DEPs/DEPPs in both proteomics and phosphoproteomics data involved in glycolysis and glycogenolysis pathways respectively were identified and validated. (C) MSTN, Akt1, and 17 DEPs/DEPPs were submitted to conduct blast searching against the existing databases in STRING 10 software. (D) Western Blot result of pAkt1 (Ser-473), demonstrating pAkt1 (Ser-473) is up-regulated in MSTN−/−than WT. These blots were cropped and original and original images were shown in .

Candidate Homo sapiens genes, from OCR of the figure and alias matching: MSTN, AKT1, GSK3B, PASK, GPI, PFKM, FBP2, PHKA1, GYS1, ALDOA, PHKB, AGL, PYGM, GAPDH, ENO3, PKM, LDHA, LDHB, PAK1, PGM1, PGK1
